# PyrR regulon

Organism: Chloroflexus sp. Y-400-fl
Source: RegPrecise 3
Regulator type: RNA regulatory element
Size: 3 genes in 1 operons
Method: comparative genomics reconstruction; positions are relative to the first gene's start codon

Regulated operons:
Operon pyrR-pyrB-pyrC
  Element: TCGCCTTTAATACAG... at -152 (score 49.1)
  pyrR (Chy400_2042): Uracil phosphoribosyltransferase (EC 2.4.2.9) / Pyrimidine operon regulatory protein PyrR
  pyrB (Chy400_2043): Aspartate carbamoyltransferase (EC 2.1.3.2)
  pyrC (Chy400_2044): Dihydroorotase (EC 3.5.2.3)

Biological process: Pyrimidine metabolism
Effector: PyrR
Regulator family: RF00515
Regulog: PyrR - Chloroflexia
